choline degradation I

2 reactions in ModelSEED biochemistry, ordered through shared intermediates.

1. choline:(acceptor) 1-oxidoreductase (rxn19288): Choline + Acceptor <=> Betaine aldehyde + Donor-H2. EC 1.1.99.1
2. p-cumic alcohol:NAD+ oxidoreductase (rxn01867): H2O + NAD + Betaine aldehyde => NADH + 2 H+ + BET. EC 1.2.1.8; dG'0 -8.2 +/- 0.4 kcal/mol (eQuilibrator)

Classes: Choline Degradation; Betaine Biosynthesis; Amine and Polyamine Biosynthesis; Amine and Polyamine Degradation; Degradation/Utilization/Assimilation

Contained in: choline-O-sulfate degradation